A lipid-related gene of Rattus norvegicus (LIPID MAPS Proteome Database).

EC Number: 3.2.1.52
Catalytic Activity: Hydrolysis of terminal non-reducing N-acetyl- D-hexosamine residues in N-acetyl-beta-D-hexosaminides.
Function: Responsible for the degradation of GM2 gangliosides, and a variety of other molecules containing terminal N-acetyl hexosamines, in the brain and other tissues
Similarity: Belongs to the glycosyl hydrolase 20 family
Subcellular Location: Lysosome .
KEGG pathways: Amino sugar and nucleotide sugar metabolism; Glycosaminoglycan degradation; Glycosphingolipid biosynthesis - ganglio series; Glycosphingolipid biosynthesis - globo series; Keratan sulfate degradation; Lysosome; Metabolic pathways; Other glycan degradation
GO function: beta-N-acetylglucosaminidase activity (IDA); carbohydrate binding (IDA); hexosaminidase activity (IDA); protein heterodimerization activity (IDA); protein homodimerization activity (IDA)
GO process: carbohydrate metabolic process (IEA); N-acetylglucosamine metabolic process (IDA)
GO component: lysosome (IDA)
Domains: Beta-hexosaminidase, eukaryotic type, N-terminal; Beta_hexosaminidase_sua/sub; Chitobiase/beta-hexosaminidase domain 2-like; Glycoside hydrolase family 20, catalytic core; Glycoside hydrolase superfamily; Glycoside hydrolase, catalytic domain

This is Hexb, hexosaminidase B (Rattus norvegicus).